MNXR180381: Fructose-1,6-Phosphatase

Reaction: beta-D-fructose 6-phosphate + phosphate = Fructose-1,6-Phosphate + H2O
Not balanced or not checked.
Compounds:
- beta-D-fructose 6-phosphate (MNXM1107898; chebi:57634), C6H11O9P, charge -2, SMILES O=P([O-])([O-])OC[C@H]1O[C@](O)(CO)[C@@H](O)[C@@H]1O
- phosphate (MNXM9; chebi:43474), HO4P, charge -2, SMILES [H]OP(=O)([O-])[O-]
- Fructose-1,6-Phosphate (MNXM512145; seedM:cpd29990)
- H2O (WATER; mnx:WATER), H2O, charge 0, SMILES [H]O[H]
EC numbers: 3.1.3.11 (fructose-bisphosphatase)

The same reaction in each source database:
- ModelSEED rxn33840 (Fructose-1,6-Phosphatase; JM_Cre_8): H2O + Fructose-1,6-Phosphate = Phosphate + beta-D-Fructose 6-phosphate
